Organism: Helicobacter pylori (strain ATCC 700392 / 26695) (Campylobacter pylori)

Member: Ribulose-phosphate 3-epimerase, gene rpe (HP_1386), UniProt P56188, EC 5.1.3.1
  D-ribulose 5-phosphate = D-xylulose 5-phosphate [RHEA:13677]
  Cofactors: a divalent metal cation
  Evidence for the pathway: by sequence model

Pathway: Carbohydrate degradation in Helicobacter pylori (strain ATCC 700392 / 26695) (Campylobacter pylori).
